Organism: Homo sapiens
Source: TRRUST v2
Content: regulatory links found by sentence-based text mining and checked by hand

Activated targets (3):
- ALK (ALK receptor tyrosine kinase): PMID 20957039
- DBH (dopamine beta-hydroxylase): PMID 11034547, 16280598, 15888479
- TLX2 (T cell leukemia homeobox 2): PMID 16402914, 20044949, 17505528

Repressed targets (1):
- MSX1 (msh homeobox 1): PMID 18201699

Targets, direction not stated (1):
- PHOX2A (paired like homeobox 2A): PMID 15888479

Transcription factor: PHOX2B (paired like homeobox 2B)
